Organism: Helicobacter pylori J99
EC: 2.5.1.55
Domains: DAHP_synth_1 (PF00793)

## Associated metabolites
Lipopolysaccharide

## Pathways
3-deoxy-D-manno-octulosonate biosynthesis; Lipopolysaccharide biosynthesis (map00540)

## Gene Ontology
Biological process: keto-3-deoxy-D-manno-octulosonic acid biosynthetic process
Cellular component: cytoplasm
Molecular function: 3-deoxy-8-phosphooctulonate synthase activity

## References
PMID 9923682

Protein: 2-dehydro-3-deoxyphosphooctonate aldolase (gene KDSA, UniProt Q9ZN55, HMDBP13749); also called 3-deoxy-D-manno-octulosonic acid 8-phosphate synthase, KDO-8-phosphate synthase, Phospho-2-dehydro-3-deoxyoctonate aldolase, KDO 8-P synthase, KDOPS